# CXCL16
Organism: Homo sapiens
Protein name: C-X-C motif chemokine 16

Receptors in cell-cell communication lists:
1. CXCR6 (C-X-C chemokine receptor type 6): listed by Baccin 2019 (via LIANA), CellCall (via LIANA), CellChatDB (via LIANA), CellChatDB v2, CellPhoneDB (via LIANA), CellPhoneDB v5, CellTalkDB, Cellinker (via LIANA), ConnectomeDB2025, EMBRACE (via LIANA), Guide to Pharmacology (via LIANA), HPMR (via LIANA), ICELLNET (via LIANA), ICELLNET v2, Kirouac 2010 (via LIANA), LIANA consensus, LRdb, NicheNet v1, NicheNet v2, OmniPath ligrecextra, Pavlicev 2017, Qiao 2014, Ramilowski 2015, connectomeDB2020, iTALK; CXCL signalling; secreted signaling; KEGG: hsa04060; Signaling by Chemokines; ligand-receptor; Chemokine: CXC; secreted ligand; literature supported; stimulation; cytokine; PMID 22633458, 14625285, 11290797, 11017100, 15128749
2. GRM7 (Metabotropic glutamate receptor 7): listed by CellTalkDB, LIANA consensus, LRdb, NicheNet v1, NicheNet v2, OmniPath ligrecextra; predicted; PMID 32196115
3. MTNR1A (Melatonin receptor type 1A): listed by CellTalkDB, LIANA consensus, LRdb, NicheNet v1, NicheNet v2, OmniPath ligrecextra; predicted; PMID 32196115
4. ADRA2A (Alpha-2A adrenergic receptor): listed by CellTalkDB, LRdb, NicheNet v1, NicheNet v2, OmniPath ligrecextra; predicted; PMID 32196115
5. ACKR3 (Atypical chemokine receptor 3): listed by NicheNet v1; predicted
6. ADORA1 (Adenosine receptor A1): listed by NicheNet v1; predicted
7. ADORA3 (Adenosine receptor A3): listed by NicheNet v1; predicted
8. ADRA2B (Alpha-2B adrenergic receptor): listed by NicheNet v1; predicted
9. ADRA2C (Alpha-2C adrenergic receptor): listed by NicheNet v1; predicted
10. AGTR2 (Type-2 angiotensin II receptor): listed by NicheNet v1; predicted
11. APLNR (Apelin receptor): listed by NicheNet v1; predicted
12. BDKRB1 (B1 bradykinin receptor): listed by NicheNet v1; predicted
13. BDKRB2 (B2 bradykinin receptor): listed by NicheNet v1; predicted
14. C3AR1 (C3a anaphylatoxin chemotactic receptor): listed by NicheNet v1; predicted
15. C5AR1 (C5a anaphylatoxin chemotactic receptor 1): listed by NicheNet v1; predicted
16. CASR (Extracellular calcium-sensing receptor): listed by NicheNet v1; predicted
17. CCR1 (C-C chemokine receptor type 1): listed by NicheNet v1; predicted
18. CCR10 (C-C chemokine receptor type 10): listed by NicheNet v1; predicted
19. CCR2 (C-C chemokine receptor type 2): listed by NicheNet v1; predicted
20. CCR3 (C-C chemokine receptor type 3): listed by NicheNet v1; predicted
21. CCR4 (C-C chemokine receptor type 4): listed by NicheNet v1; predicted
22. CCR5 (C-C chemokine receptor type 5): listed by NicheNet v1; predicted
23. CCR6 (C-C chemokine receptor type 6): listed by NicheNet v1; predicted
24. CCR7 (C-C chemokine receptor type 7): listed by NicheNet v1; predicted
25. CCR8 (C-C chemokine receptor type 8): listed by NicheNet v1; predicted
26. CCR9 (C-C chemokine receptor type 9): listed by NicheNet v1; predicted
27. CHRM2 (Muscarinic acetylcholine receptor M2): listed by NicheNet v1; predicted
28. CHRM4 (Muscarinic acetylcholine receptor M4): listed by NicheNet v1; predicted
29. CNR1 (Cannabinoid receptor 1): listed by NicheNet v1; predicted
30. CNR2 (Cannabinoid receptor 2): listed by NicheNet v1; predicted
31. CXCR1 (C-X-C chemokine receptor type 1): listed by NicheNet v1; predicted
32. CXCR2 (C-X-C chemokine receptor type 2): listed by NicheNet v1; predicted
33. CXCR3 (C-X-C chemokine receptor type 3): listed by NicheNet v1; predicted
34. CXCR4 (C-X-C chemokine receptor type 4): listed by NicheNet v1; predicted
35. CXCR5 (C-X-C chemokine receptor type 5): listed by NicheNet v1; predicted
36. DRD2 (Dopamine receptor D2): listed by NicheNet v1; predicted
37. DRD3 (Dopamine receptor D3): listed by NicheNet v1; predicted
38. DRD4 (Dopamine receptor D4): listed by NicheNet v1; predicted
39. FPR1 (N-formyl peptide receptor 1): listed by NicheNet v1; predicted
40. FPR2 (N-formyl peptide receptor 2): listed by NicheNet v1; predicted
41. GABBR1 (Gamma-aminobutyric acid type B receptor subunit 1): listed by NicheNet v1; predicted
42. GABBR2 (Gamma-aminobutyric acid type B receptor subunit 2): listed by NicheNet v1; predicted
43. GALR1 (Galanin receptor type 1): listed by NicheNet v1; predicted
44. GALR2 (Galanin receptor type 2): listed by NicheNet v1; predicted
45. GALR3 (Galanin receptor type 3): listed by NicheNet v1; predicted
46. GPER1 (G protein-coupled estrogen receptor 1): listed by NicheNet v1; predicted
47. GPR17 (Uracil nucleotide/cysteinyl leukotriene receptor): listed by NicheNet v1; predicted
48. GPR18 (N-arachidonyl glycine receptor): listed by NicheNet v1; predicted
49. GPR55 (G protein-coupled receptor 55): listed by NicheNet v1; predicted
50. GRM2 (Metabotropic glutamate receptor 2): listed by NicheNet v1; predicted
51. GRM3 (Metabotropic glutamate receptor 3): listed by NicheNet v1; predicted
52. GRM4 (Metabotropic glutamate receptor 4): listed by NicheNet v1; predicted
53. GRM6 (Metabotropic glutamate receptor 6): listed by NicheNet v1; predicted
54. GRM8 (Metabotropic glutamate receptor 8): listed by NicheNet v1; predicted
55. HCAR1 (Hydroxycarboxylic acid receptor 1): listed by NicheNet v1; predicted
56. HCAR2 (Hydroxycarboxylic acid receptor 2): listed by NicheNet v1; predicted
57. HCAR3 (Hydroxycarboxylic acid receptor 3): listed by NicheNet v1; predicted
58. HRH3 (Histamine H3 receptor): listed by NicheNet v1; predicted
59. HRH4 (Histamine H4 receptor): listed by NicheNet v1; predicted
60. HTR1A (5-hydroxytryptamine receptor 1A): listed by NicheNet v1; predicted
61. HTR1B (5-hydroxytryptamine receptor 1B): listed by NicheNet v1; predicted
62. HTR1D (5-hydroxytryptamine receptor 1D): listed by NicheNet v1; predicted
63. HTR1F (5-hydroxytryptamine receptor 1F): listed by NicheNet v1; predicted
64. HTR5A (5-hydroxytryptamine receptor 5A): listed by NicheNet v1; predicted
65. LPAR1 (Lysophosphatidic acid receptor 1): listed by NicheNet v1; predicted
66. LPAR2 (Lysophosphatidic acid receptor 2): listed by NicheNet v1; predicted
67. LPAR3 (Lysophosphatidic acid receptor 3): listed by NicheNet v1; predicted
68. LPAR5 (Lysophosphatidic acid receptor 5): listed by NicheNet v1; predicted
69. MCHR1 (Melanin-concentrating hormone receptor 1): listed by NicheNet v1; predicted
70. MTNR1B (Melatonin receptor type 1B): listed by NicheNet v1; predicted
71. NMUR1 (Neuromedin-U receptor 1): listed by NicheNet v1; predicted
72. NMUR2 (Neuromedin-U receptor 2): listed by NicheNet v1; predicted
73. NPBWR1 (Neuropeptides B/W receptor type 1): listed by NicheNet v1; predicted
74. NPY1R (Neuropeptide Y receptor type 1): listed by NicheNet v1; predicted
75. NPY2R (Neuropeptide Y receptor type 2): listed by NicheNet v1; predicted
76. NPY4R (Neuropeptide Y receptor type 4): listed by NicheNet v1; predicted
77. NPY5R (Neuropeptide Y receptor type 5): listed by NicheNet v1; predicted
78. OPRD1 (Delta-type opioid receptor): listed by NicheNet v1; predicted
79. OPRK1 (Kappa-type opioid receptor): listed by NicheNet v1; predicted
80. OPRL1 (Nociceptin receptor): listed by NicheNet v1; predicted
81. OPRM1 (Mu-type opioid receptor): listed by NicheNet v1; predicted
82. OXGR1 (2-oxoglutarate receptor 1): listed by NicheNet v1; predicted
83. P2RY12 (P2Y purinoceptor 12): listed by NicheNet v1; predicted
84. P2RY13 (P2Y purinoceptor 13): listed by NicheNet v1; predicted
85. P2RY14 (P2Y purinoceptor 14): listed by NicheNet v1; predicted
86. P2RY4 (P2Y purinoceptor 4): listed by NicheNet v1; predicted
87. PTGDR2 (Prostaglandin D2 receptor 2): listed by NicheNet v1; predicted
88. PTGER3 (Prostaglandin E2 receptor EP3 subtype): listed by NicheNet v1; predicted
89. RXFP3 (Relaxin-3 receptor 1): listed by NicheNet v1; predicted
90. RXFP4 (Relaxin-3 receptor 2): listed by NicheNet v1; predicted
91. S1PR1 (Sphingosine 1-phosphate receptor 1): listed by NicheNet v1; predicted
92. S1PR2 (Sphingosine 1-phosphate receptor 2): listed by NicheNet v1; predicted
93. S1PR3 (Sphingosine 1-phosphate receptor 3): listed by NicheNet v1; predicted
94. S1PR4 (Sphingosine 1-phosphate receptor 4): listed by NicheNet v1; predicted
95. S1PR5 (Sphingosine 1-phosphate receptor 5): listed by NicheNet v1; predicted
96. SSTR1 (Somatostatin receptor type 1): listed by NicheNet v1; predicted
97. SSTR2 (Somatostatin receptor type 2): listed by NicheNet v1; predicted
98. SSTR3 (Somatostatin receptor type 3): listed by NicheNet v1; predicted
99. SSTR4 (Somatostatin receptor type 4): listed by NicheNet v1; predicted
100. SSTR5 (Somatostatin receptor type 5): listed by NicheNet v1; predicted
101. SUCNR1 (Succinate receptor 1): listed by NicheNet v1; predicted
102. TAS2R1 (Taste receptor type 2 member 1): listed by NicheNet v1; predicted
103. TAS2R10 (Taste receptor type 2 member 10): listed by NicheNet v1; predicted
104. TAS2R13 (Taste receptor type 2 member 13): listed by NicheNet v1; predicted
105. TAS2R14 (Taste receptor type 2 member 14): listed by NicheNet v1; predicted
106. TAS2R16 (Taste receptor type 2 member 16): listed by NicheNet v1; predicted
107. TAS2R3 (Taste receptor type 2 member 3): listed by NicheNet v1; predicted
108. TAS2R31 (Taste receptor type 2 member 31): listed by NicheNet v1; predicted
109. TAS2R38 (Taste receptor type 2 member 38): listed by NicheNet v1; predicted
110. TAS2R39 (Taste receptor type 2 member 39): listed by NicheNet v1; predicted
111. TAS2R4 (Taste receptor type 2 member 4): listed by NicheNet v1; predicted
112. TAS2R40 (Taste receptor type 2 member 40): listed by NicheNet v1; predicted
113. TAS2R41 (Taste receptor type 2 member 41): listed by NicheNet v1; predicted
114. TAS2R46 (Taste receptor type 2 member 46): listed by NicheNet v1; predicted
115. TAS2R60 (Taste receptor type 2 member 60): listed by NicheNet v1; predicted
116. TAS2R7 (Taste receptor type 2 member 7): listed by NicheNet v1; predicted